SRP68
Organism: Homo sapiens
Identifier: Q9UHB9
Protein name: Signal recognition particle subunit SRP68

Regulation collected from pathway and interaction resources:
SRP72 (Signal recognition particle subunit SRP72) activates SRP68 [HINT, HPRD, IntAct, SIGNOR, Wang; PMID 16672232, 27899666, 28369529, 33961781, 35271311, 8388879, 30649417]
SRP19 (Signal recognition particle 19 kDa protein) activates SRP68 [HINT, IntAct, SIGNOR, Wang; PMID 24700861, 33961781, 35271311, 30649418]
SRP54 (Signal recognition particle subunit SRP54) activates SRP68 [HINT, Wang; PMID 33961781, 35271311]
SRPRA (Signal recognition particle receptor subunit alpha) activates SRP68 [HINT, Wang; PMID 34020957, 35271311]
Signalling regulators without a cited paper, each activates SRP68: SRPRB [Wang]
YY1 (Transcriptional repressor protein YY1) represses transcription of SRP68 [JASPAR, ORegAnno, DoRothEA confidence A; PMID 22951020]
Binding partners, no direction known: SRP68 [DIP, HINT; PMID 24700861, 27899666]

Intercellular roles and location: intracellular